A drug

Properties:
Formula: C14H10O4
Exact mass: 242.0579
Mol weight: 242.23

Efficacy:
Anti-acne, Keratolytic

Diseases:
Acne vulgaris

This drug is Benzoyl peroxide (JAN/USP).
KEGG drug D03093
Also called: Bepio (TN)

Classification:
Anatomical Therapeutic Chemical (ATC) classification > D DERMATOLOGICALS > D10 ANTI-ACNE PREPARATIONS > D10A ANTI-ACNE PREPARATIONS FOR TOPICAL USE > D10AE Peroxides > D10AE01 Benzoyl peroxide
USP drug classification > Dermatological Agents > Topical Anti-infectives > Antibacterials, Dermatological > Benzoyl Peroxide
Therapeutic category of drugs in Japan > 2  Agents affecting individual organs > 26  Epidermides > 269  Miscellaneous > 2699  Others
New drug approvals in Japan [br08318.html] > Drugs with new active ingredients

Comment:
Same as: C19346
Therapeutic category: 2699
ATC code: D10AE01
Product: D03093<JP/US>
Product (mixture): D10602<JP/US> D10792<JP/US> D11646<US> D12338<US> D12969<US>

Cross-references:
CAS: 94-36-0
PubChem: 17397248
LigandBox: D03093
NIKKAJI: J2.843F
